L-Glutamine + H2O = L-Glutamic acid + NH3 ( Glutamic acid and Glutamine metabolism )

Organism: Homo sapiens
Source: INOH (Pathway Commons 12) MI0025456

Steps:

Step 1. Hydrolysis
H2O + L-Glutamine <=> L-Glutamic acid + NH3
Compartment: cell
Catalyst: GLS2 | GLS
Follows, from another pathway: ATP + L-Glutamic acid + NH3 = ADP + L-Glutamine + Orthophosphate ( Glutamic acid and Glutamine metabolism )

Genes (2): GLS, GLS2